MNXR177587: ATP:[ThiS] adenylyltransferase

Reaction: diphosphate (MNXM11) + a carboxy-adenylated-[ThiS sulfur-carrier protein] (MNXM8251) = ATP (MNXM3) + C-terminal Gly-Gly residue (MNXM727945)
Not balanced or not checked.
EC numbers: 2.7.7.73 (sulfur carrier protein ThiS adenylyltransferase); 2.7.7.M15

The same reaction in each source database:
- ModelSEED rxn25839 (ATP:[ThiS] adenylyltransferase; RXN-9789.c; sulfur carrier protein ThiS adenylyltransferase; thiF (gene name)): ATP + Thi-S = PPi + Adenylated-ThiS-Proteins
